MNXR148988: 7alpha-hydroxycholest-4-en-3-one,[reduced NADPH---hemoprotein reductase]:oxygen oxidoreductase (12alpha-hydroxylating)

Reaction: [Reduced NADPH---hemoprotein reductase] (MNXM728239) + 7alpha-hydroxycholest-4-en-3-one (MNXM730346) + O2 (MNXM735438) = [Oxidized NADPH---hemoprotein reductase] (MNXM729103) + 7alpha,12alpha-dihydroxycholest-4-en-3-one (MNXM741570) + H2O (WATER)
Not balanced or not checked.
Compounds:
- [Reduced NADPH---hemoprotein reductase] (MNXM728239; keggC:C03024)
- 7alpha-hydroxycholest-4-en-3-one (MNXM730346; chebi:17899), C27H44O2, charge 0, SMILES CC(C)CCC[C@@H](C)[C@H]1CC[C@H]2[C@@H]3[C@H](O)CC4=CC(=O)CC[C@]4(C)[C@H]3CC[C@]12C
- O2 (MNXM735438; chebi:15379), O2, charge 0, SMILES O=O
- [Oxidized NADPH---hemoprotein reductase] (MNXM729103; keggC:C03161)
- 7alpha,12alpha-dihydroxycholest-4-en-3-one (MNXM741570; chebi:28477), C27H44O3, charge 0, SMILES CC(C)CCC[C@@H](C)[C@H]1CC[C@H]2[C@@H]3[C@H](O)CC4=CC(=O)CC[C@]4(C)[C@H]3C[C@H](O)[C@]12C
- H2O (WATER; mnx:WATER), H2O, charge 0, SMILES [H]O[H]
EC numbers: 1.14.14.139 (5beta-cholestane-3alpha,7alpha-diol 12alpha-hydroxylase)

The same reaction in each source database:
- KEGG R04826 (7alpha-hydroxycholest-4-en-3-one,[reduced NADPH---hemoprotein reductase]:oxygen oxidoreductase (12alpha-hydroxylating)): 7alpha-Hydroxycholest-4-en-3-one + [Reduced NADPH---hemoprotein reductase] + Oxygen <=> 4-Cholesten-7alpha,12alpha-diol-3-one + [Oxidized NADPH---hemoprotein reductase] + H2O
